# hydroxycinnamoyl-CoA:anthocyanidin 3,5-diglucoside 5-O-glucoside-6'''-O-hydroxycinnamoyltransferase
KEGG reaction R07930

Equation
Pelargonin + Caffeoyl-CoA <=> Pelargonidin 3-glucoside 5-caffeoylglucoside + CoA

Compounds
CoA (C00010, C21H36N7O16P3S)
Caffeoyl-CoA (C00323, C30H42N7O19P3S)
Pelargonin (C08725, C27H31O15)
Pelargonidin 3-glucoside 5-caffeoylglucoside (C16371, C36H37O18)

Substrate-product pairs
CoA / Caffeoyl-CoA (RC00004)
Pelargonin / Pelargonidin 3-glucoside 5-caffeoylglucoside (RC00041)

Pathways
Anthocyanin biosynthesis (map00942)

Enzymes
anthocyanin 5-(6'''-hydroxycinnamoyltransferase) (EC 2.3.1.153)

Orthologs
anthocyanin 5-aromatic acyltransferase (K12936)
